Organism: Blautia hydrogenotrophica (strain DSM 10507 / JCM 14656 / S5a33) (Ruminococcus hydrogenotrophicus)

Member: D-apionate oxidoisomerase, gene apnO, UniProt C0CMQ7, EC 1.1.1.421
  D-apionate + NAD(+) = 3-oxoisoapionate + NADH + H(+) [RHEA:57044] PMID:29867142
  Cofactors: Zn(2+)
  Evidence for the pathway: experimental (PMID:29867142)
Member: Hydroxypyruvate reductase, gene hpr, UniProt C0CMQ8, EC 1.1.1.81
  (R)-glycerate + NAD(+) = 3-hydroxypyruvate + NADH + H(+) [RHEA:17905] PMID:29867142
  Evidence for the pathway: experimental (PMID:29867142)

Pathway: Carbohydrate metabolism in Blautia hydrogenotrophica (strain DSM 10507 / JCM 14656 / S5a33) (Ruminococcus hydrogenotrophicus).
